Toluene-4-sulfonate degradation pathway (EAWAG Biocatalysis/Biodegradation Database)

This pathway was started by Kathryn Eisenmann and completed by Ryan McLeish, University of Minnesota.
At least four different mechanisms for degradation of sulfonated aromatic compounds have been elucidated, as described in Kertesz et al. (1994), and the classification therein is based on the time of desulfonation: prior to (two different mechanisms), simultaneous with, or after ring cleavage. Catabolism of toluene-4-sulfonate (TS or TSA), a dye precursor, may progress in accordance with two of the four mechanisms, both involving desulfonation prior to ring cleavage.
The left pathway presented below is unique in that the initial step does not involve an oxygenation of the sulfonated carbon, but monooxygenation of the methyl group. However, the final, desulfonating step is a dioxygenation catalyzed by Fe2+-activated 4-sulfobenzoate 3,4-dioxygenase.
Alicaligenes sp. strain O-1, as reported in Junker et al. (1994), is thought to contain two independent operons encoding desulfonative pathways, with the enzymes encoded displaying low substrate specificity. The middle pathway below reproduces the initial desulfonation reaction of TS, which can be catalyzed by 2-aminobenzenesulfonate dioxygenase system (2ASDOS) or benzenesulfonate dioxygenase system (BSDOS). There is a UM-BBD reaction page for each enzyme.
Little is known about the details of the transformation of TS into 4-hydroxytoluene, although further investigation is currently underway. 'Toluene-4-sulfonate monooxygenase' is a proposed name, and 1.14.13.- a proposed E.C. code, for the reaction enzyme. Pseudomonas putida strain S-313 catalyzes only desulfonation of TS, which can serve as its sole source of sulfur. Strain S-313 leaves 4-hydroxytoluene unmetabolized, although 4-hydroxytoluene is a metabolite which is readily catabolized by other bacteria, as indicated in the UM-BBD toluene pathway.
Toluene-4-sulfonate         Toluene-4-sulfonate     Toluene-4-sulfonate
Pseudomonas putida S-313
Organisms known to start this pathway: Alcaligenes sp. O-1; Comamonas testosteroni T-2; Pseudomonas putida S-313.

Reactions in order from the starting compound:
1. Toluene-4-sulfonate + NADH + O2 => 4-Sulfobenzyl alcohol + NAD+ + OH-; catalysed by toluenesulfonate methyl-monooxygenase (EC 1.14.13.-); rule bt0036: aromatic Methyl to primary Alcohol; reference: Locher HH, Leisinger T, Cook AM. J Bacteriol (1991) 173(12): 3741-8.
2. Toluene-4-sulfonate + NADH + O2 + H+ => 4-Methylcatechol + NAD+ + HSO3-; catalysed by 2-aminobenzenesulfonate dioxygenase (EC 1.14.12.-); via [Toluene-4-sulfonate-3,4-cis-diol]; rule bt0128: 1-Sulfo-2-unsubstituted aromatic to vic-Dihydroxyaromatic + Sulfonite; reference: Junker F, Leisinger T, Cook AM. Microbiology (1994) 140 ( Pt 7): 1713-22.
3. Toluene-4-sulfonate + NADH + O2 + H+ => 4-Methylcatechol + NAD+ + HSO3-; catalysed by benzenesulfonate dioxygenase (EC 1.14.12.-); via [Toluene-4-sulfonate-3,4-cis-diol]; rule bt0128: 1-Sulfo-2-unsubstituted aromatic to vic-Dihydroxyaromatic + Sulfonite; reference: Junker F, Leisinger T, Cook AM. Microbiology (1994) 140 ( Pt 7): 1713-22.
4. Toluene-4-sulfonate + 1/2O2 + H+ => 4-Hydroxytoluene + HSO3-; catalysed by toluene-4-sulfonate monooxygenase (EC 1.14.-.-); rule bt0210: Sulfoaromatic to Aromatic alcohol; reference: Beil S, Kertesz MA, Leisinger T, Cook AM. Microbiology (1996) 142 ( Pt 8): 1989-95.
5. 4-Sulfobenzyl alcohol + NAD+ => 4-Sulfobenzaldehyde + NADH + H+; catalysed by 4-sulfobenzyl alcohol dehydrogenase (EC 1.1.1.257); rule bt0001: primary Alcohol to Aldehyde; reference: Junker F, Saller E, Schlafli Oppenberg HR, Kroneck PM, Leisinger T, Cook AM. Microbiology (1996) 142 ( Pt 9): 2419-27.
6. 4-Sulfobenzaldehyde + NAD+ + H2O => 4-Sulfobenzoate + NADH + 2H+; catalysed by toluenesulfonate aldehyde dehydrogenase (EC 1.2.1.62); rule bt0003: Aldehyde to Carboxylate; reference: Junker F, Saller E, Schlafli Oppenberg HR, Kroneck PM, Leisinger T, Cook AM. Microbiology (1996) 142 ( Pt 9): 2419-27.
7. 4-Sulfobenzoate + NADH + O2 => 3,4-Dihydroxybenzoate + NAD+ + SO32-; catalysed by 4-sulfobenzoate 3,4-dioxygenase (EC 1.14.12.8); rule bt0128: 1-Sulfo-2-unsubstituted aromatic to vic-Dihydroxyaromatic + Sulfonite; reference: Locher HH, Leisinger T, Cook AM. Biochem J (1991) 274 ( Pt 3): 833-42.

Text map:
          |                           |                       |
          |                           |                       | toluene-
          | toluene-4-sulfonate       | 2ASDOS or             | 4-sulfonate
          | methyl-monooxygenase      | BSDOS                 | monooxygenase
          |                           |                       |
          v                           v                       v
 4-Sulfobenzyl alcohol         4-Methylcatechol        4-Hydroxytoluene
          |                           |                       |
          |                           |                       |
          | 4-sulfobenzyl alcohol     |                       |
          | dehydrogenase             |                       |
          |                           |                       |
          v                           v                       v
 4-Sulfobenzaldehyde                to the                  to the
          |                    p-Xylene Pathway         Toluene Pathway
          |
          | 4-sulfobenzaldehyde
          | dehydrogenase
          |
          v
   4-Sulfobenzoate
          |
          |
          | 4-sulfobenzoate
          | 3,4 dioxygenase
          |
          v
   Protocatechuate
          |
          |
          |
          |
          |
          v
       to the
 2,4-Dichlorobenzoate
       Pathway